Macrophage M2b polarization
M2b macrophage polarization and its roles in diseases. Le‐xun Wang, et al. J Leukoc Biol. 2019 Aug;106(2):345-358. PMC7379745, F1

Regulation of macrophage M2b polarization. LPS and IC are known to interact with specific receptors on macrophages, such as TLR4 and FcRs, and subsequently induce M2b polarization. Notably, NF‐κB, MAPK, PI3K/Akt, and IRF3 are activated in M2b macrophages. Moreover, radiation promotes M2b macrophage polarization by regulating the miR‐222/GAS5 signaling pathway

Automatic matches of the figure's words to Homo sapiens gene names (unchecked): TRAF3, TRAF6, SYK, IRF3
Automatic matches of the figure's words to Mus musculus gene names (unchecked): Traf3, Traf6, Syk, ras, Irf3
